# HrcA regulon

Organism: Burkholderia cepacia AMMD
Source: RegPrecise 3
Regulator type: Transcription factor
Regulation mode: repressor
Size: 3 genes in 2 operons
Method: comparative genomics reconstruction; positions are relative to the first gene's start codon

Regulated operons:
Operon rpoH
  Site: TTAGCACTCGGATTCCGGGAGTGCTAA at -89 (score 7.5)
  rpoH (Bamb_2875): Heat shock response RNA polymerase sigma factor RpoH (Sigma 32)
Operon groS-groL
  Site: TTAGCACTCGCTGCACGAGAGTGCTAA at -100 (score 7.9)
  groS (Bamb_0732): Heat shock protein 60 family co-chaperone GroES
  groL (Bamb_0733): Heat shock protein 60 family chaperone GroEL

Biological process: Heat shock response
Effector: Heat shock
Regulator family: HrcA
Regulator locus tag: Bamb_0639
Regulog: HrcA - Burkholderia
